Ligand: EBI3
Organism: Homo sapiens
Protein name: Interleukin-27 subunit beta

Receptors in cell-cell communication lists:
- IL27RA (Interleukin-27 receptor subunit alpha): listed by Baccin 2019 (via LIANA), CellTalkDB, ConnectomeDB2025, EMBRACE (via LIANA), Guide to Pharmacology (via LIANA), LRdb, NicheNet v1, NicheNet v2, OmniPath ligrecextra, Qiao 2014, Ramilowski 2015, connectomeDB2020, iTALK; secreted ligand; literature supported; predicted; stimulation; PMID 12121660, 36930708, 35579417
- IL6ST (Interleukin-6 receptor subunit beta): listed by Baccin 2019 (via LIANA), CellTalkDB, ConnectomeDB2025, EMBRACE (via LIANA), Guide to Pharmacology (via LIANA), LRdb, NicheNet v1, NicheNet v2, OmniPath ligrecextra, Ramilowski 2015, connectomeDB2020, iTALK; secreted ligand; putative; predicted; stimulation; PMID 22306691, 28280243, 36930708, 35579417
- GOSR1 (Golgi SNAP receptor complex member 1): listed by Qiao 2014
- IL12RB2 (Interleukin-12 receptor subunit beta-2): listed by NicheNet v1; predicted
- IL27RA+IL6ST: listed by Cellinker (via LIANA)